Drug: Flupirtine maleate (USAN)
KEGG drug D04226

[Properties]
Formula: C15H17FN4O2. C4H4O4
Exact mass: 420.1445
Mol weight: 420.3916

[Efficacy]
Analgesic, Antipyretic

[Pathways of the targets]
Calcium signaling pathway
Neuroactive ligand-receptor interaction
Glutamatergic synapse

[Interactions]
Drug interaction

[Class]
Neuropsychiatric agent
DG01498  NMDA receptor antagonist

[Classification]
Anatomical Therapeutic Chemical (ATC) classification > N NERVOUS SYSTEM > N02 ANALGESICS > N02B OTHER ANALGESICS AND ANTIPYRETICS > N02BG Other analgesics and antipyretics > N02BG07 Flupirtine
Target-based classification of drugs > Ion channels > Glutamate-gated cation channels > Glutamate (ionotropic), NMDA > N-methyl-D-aspartate receptor > Flupirtine

[Comment]
ATC code:
Chemical structure group:

[Cross-references]
CAS:
75507-68-5
PubChem:
ChEMBL:
LigandBox:
NIKKAJI:
